MNXR174139: UDP galactose-1,2-diacylglycerol galactosyltransferase

Reaction: UDP (MNXM1102128) + H(+) (MNXM1) + D-Galactosyl-12-diacyl-glycerols (MNXM507473) = UDP-alpha-D-galactose (MNXM1104754) + DIACYLGLYCEROL (MNXM1108365)
Mass and charge balanced.
Compounds:
- UDP (MNXM1102128; chebi:58223), C9H11N2O12P2, charge -3, SMILES O=C1C=CN([C@@H]2O[C@H](COP(=O)([O-])OP(=O)([O-])[O-])[C@@H](O)[C@H]2O)C(=O)N1
- H(+) (MNXM1; mnx:PROTON), H, charge 1, SMILES [H+]
- D-Galactosyl-12-diacyl-glycerols (MNXM507473; seedM:cpd26819), C11H16O10*2, charge 0, SMILES [*]C(=O)OC[C@H](CO[C@@H]1O[C@H](CO)[C@H](O)[C@H](O)[C@H]1O)OC([*])=O
- UDP-alpha-D-galactose (MNXM1104754; chebi:66914), C15H22N2O17P2, charge -2, SMILES O=C1C=CN([C@@H]2O[C@H](COP(=O)([O-])OP(=O)([O-])O[C@H]3O[C@H](CO)[C@H](O)[C@H](O)[C@H]3O)[C@@H](O)[C@H]2O)C(=O)N1
- DIACYLGLYCEROL (MNXM1108365; seedM:cpd26855), C5H6O5*2, charge 0, SMILES [*]C(=O)OCC(CO)OC([*])=O
EC numbers: 2.4.1.46 (monogalactosyldiacylglycerol synthase)

The same reaction in each source database:
- ModelSEED rxn17600 (UDP galactose-1,2-diacylglycerol galactosyltransferase; 1,2-diacylglycerol 3-beta-galactosyltransferase; 1beta-MGDG; 2.4.1.46-RXN.c; MGDG synthase; UDP-galactose-diacylglyceride galactosyltransferase; UDP-galactose:1,2-diacyl-sn-glycerol 3-beta-D-galactosyltransferase; UDP-galactose:1,2-diacylglycerol 3-beta-D-galactosyltransferase; UDP-galactose:diacylglycerol galactosyltransferase; monogalactosyldiacylglycerol synthase; uridine diphosphogalactose-1,2-diacylglycerol galactosyltransferase): UDP-galactose + DIACYLGLYCEROL = UDP + D-Galactosyl-12-diacyl-glycerols
- ModelSEED rxn17601 (UDP galactose-1,2-diacylglycerol galactosyltransferase; 1,2-diacylglycerol 3-beta-galactosyltransferase; 1beta-MGDG; 2.4.1.46-RXN.d; MGDG synthase; UDP-galactose-diacylglyceride galactosyltransferase; UDP-galactose:1,2-diacyl-sn-glycerol 3-beta-D-galactosyltransferase; UDP-galactose:1,2-diacylglycerol 3-beta-D-galactosyltransferase; UDP-galactose:diacylglycerol galactosyltransferase; monogalactosyldiacylglycerol synthase; uridine diphosphogalactose-1,2-diacylglycerol galactosyltransferase): UDP-galactose + DIACYLGLYCEROL = UDP + D-Galactosyl-12-diacyl-glycerols
- ModelSEED rxn47295: DIACYLGLYCEROL + UDP-D-galactopyranose = UDP + D-Galactosyl-12-diacyl-glycerols
